# galactomannan degradation locus of Bacteroides cellulosilyticus (PUL0538)

Experimentally studied polysaccharide utilization locus (dbCAN-PUL).
Substrate: galactomannan
Direction: degradation
Organism: Bacteroides cellulosilyticus
Genome: CP012801.1, 2388865-2412814
Loci: BcellWH2_02020-BcellWH2_02034
Evidence: RNA-Seq
PMID: 23976882
CAZyme families: CE7,GH130_1,GH26,GH26|GH26,GH3,GH5_2,GH5_7
Paper: Effects of diet on resource utilization by a model human gut microbiota containing Bacteroides cellulosilyticus WH2, a symbiont with an extensive glycobiome. 23976882, PLoS Biol. 2013;11(8):e1001637. doi: 10.1371/journal.pbio.1001637. Epub 2013 Aug 20.

The human gut microbiota is an important metabolic organ, yet little is known about how its individual species interact, establish dominant positions, and respond to changes in environmental factors such as diet. In this study, gnotobiotic mice were colonized with an artificial microbiota comprising 12 sequenced human gut bacterial species and fed oscillating diets of disparate composition. Rapid, reproducible, and reversible changes in the structure of this assemblage were observed. Time-series microbial RNA-Seq analyses revealed staggered functional responses to diet shifts throughout the assemblage that were heavily focused on carbohydrate and amino acid metabolism. High-resolution shotgun metaproteomics confirmed many of these responses at a protein level. One member, Bacteroides cellulosilyticus WH2, proved exceptionally fit regardless of diet. Its genome encoded more carbohydrate active enzymes than any previously sequenced member of the Bacteroidetes. Transcriptional profiling indicated that B. cellulosilyticus WH2 is an adaptive forager that tailors its versatile carbohydrate utilization strategy to available dietary polysaccharides, with a strong emphasis on plant-derived xylans abundant in dietary staples like cereal grains. Two highly expressed, diet-specific polysaccharide utilization loci (PULs) in B. cellulosilyticus WH2 were identified, one with characteristics of xylan utilization systems. Introduction of a B. cellulosilyticus WH2 library comprising >90,000 isogenic transposon mutants into gnotobiotic mice, along with the other artificial community members, confirmed that these loci represent critical diet-specific fitness determinants. Carbohydrates that trigger dramatic increases in expression of these two loci and many of the organism's 111 other predicted PULs were identified by RNA-Seq during in vitro growth on 31 distinct carbohydrate substrates, allowing us to better interpret in vivo RNA-Seq and proteomics data. These results offer insight into how gut microbes adapt to dietary perturbations at both a community level and from the perspective of a well-adapted symbiont with exceptional saccharolytic capabilities, and illustrate the value of artificial communities.

Genes in order:

BcellWH2_02020, 1-792 (-): GDSL-like Lipase/Acylhydrolase
BcellWH2_02021 (bfce), 811-1998 (-): Cellobiose 2-epimerase
BcellWH2_02022 (yicJ_1), 2392-3771 (-): transporter, TC 2.A.2.3.5
BcellWH2_02023, 3846-5024 (-): CAZyme, GH130_1
BcellWH2_02024 (manA_1), 5040-6167 (-): CAZyme, GH26
BcellWH2_02025 (manA_2), 6327-8003 (-): CAZyme, GH26 + GH26
BcellWH2_02026, 8023-10449 (-): hypothetical protein
BcellWH2_02027, 10470-11813 (-): IPT/TIG domain protein
BcellWH2_02028, 11834-13564 (-): SusD family protein
BcellWH2_02029, 13584-16787 (-): transporter, TC 1.B.14.6.1
BcellWH2_02030 (eglS), 16951-17931 (-): CAZyme, GH5_2
BcellWH2_02031, 17936-19222 (-): CAZyme, GH5_7
BcellWH2_02032 (axe7A_1), 19249-20532 (-): CAZyme, CE7
BcellWH2_02033 (btr_2), 20604-21491 (-): transcription factor, HTH_AraC,HTH_AraC,DBD-SUPERFAMILY + 0036286,DBD-SUPERFAMILY + 0035607
BcellWH2_02034 (bglX_4), 21671-23950 (-): CAZyme, GH3